Possible Homo sapiens genes, matched automatically to the figure's text: RELA, CCND1, CDK4, POLL, POLI

Caption: The TIF-IA-NF-κB nucleolar stress response pathway. When cells are exposed to specific stimuli, a cascade of events is triggered that leads to degradation of transcription initiation factor IA(TIF-IA) in a manner dependent on the second messenger ceramide, inhibition of cyclin dependent kinase 4 (CDK4) (depicted by T shaped line), recruitment of the nucleolar protein p14ARF (ARF) and the RNA polymerase I (PolI) complex component, upstream binding factor (UBF). Specifically, serine (s) 484 of this protein. This TIF-IA degradation results in degradation of IκBα, which allows NF-kB to translocate to the nucleus and regulate expression of target genes that control cellular processes such as apoptosis, proliferation, differentiation and senescence. Solid arrows depicts pathway to NF-κB nuclear translocation. Dashed arrows depict TIF-IA degradation pathway. NSAIDs: non-steroidal anti-inflammatory drugs.
Paper: The NF-κB Nucleolar Stress Response Pathway. Hazel C. Thoms, et al. Biomedicines. 2021 Sep;9(9):1082. PMC8471347, F3
Pathway figure: NFKB Nucleolar Stress Response Pathway
